KCNIP2: pathway-derived functional interactions
Reactome functional interaction network. Organism: Homo sapiens.

- KCNIP2 is functionally linked, without direction, to [same complex] KCND1, KCND2, KCND3.